Organism: Aliivibrio salmonicida (strain LFI1238) (Vibrio salmonicida (strain LFI1238))

Sub-pathway: 5-amino-1-(5-phospho-D-ribosyl)imidazole from N(2)-formyl-N(1)-(5-phospho-D-ribosyl)glycinamide
Step 2 of 2: Phosphoribosylformylglycinamidine cyclo-ligase, gene purM (VSAL_I2390), UniProt B6EJU3, EC 6.3.3.1
  2-formamido-N(1)-(5-O-phospho-beta-D-ribosyl)acetamidine + ATP = 5-amino-1-(5-phospho-beta-D-ribosyl)imidazole + ADP + phosphate + H(+) [RHEA:23032]
  Location: Cytoplasm
  Evidence for the pathway: by sequence model

Sub-pathway: 5-amino-1-(5-phospho-D-ribosyl)imidazole-4-carboxamide from 5-amino-1-(5-phospho-D-ribosyl)imidazole-4-carboxylate
Step 1 of 2: Phosphoribosylaminoimidazole-succinocarboxamide synthase, gene purC (VSAL_I1698), UniProt B6EMJ7, EC 6.3.2.6
  5-amino-1-(5-phospho-D-ribosyl)imidazole-4-carboxylate + L-aspartate + ATP = (2S)-2-[5-amino-1-(5-phospho-beta-D-ribosyl)imidazole-4-carboxamido]succinate + ADP + phosphate + 2 H(+) [RHEA:22628]
  Evidence for the pathway: by sequence model

Sub-pathway: 5-formamido-1-(5-phospho-D-ribosyl)imidazole-4-carboxamide from 5-amino-1-(5-phospho-D-ribosyl)imidazole-4-carboxamide (10-formyl THF route)
Step 1 of 1: Bifunctional purine biosynthesis protein PurH, gene purH (VSAL_I2842), UniProt B6ENA8, EC 2.1.2.3, 3.5.4.10
  (6R)-10-formyltetrahydrofolate + 5-amino-1-(5-phospho-beta-D-ribosyl)imidazole-4-carboxamide = 5-formamido-1-(5-phospho-D-ribosyl)imidazole-4-carboxamide + (6S)-5,6,7,8-tetrahydrofolate [RHEA:22192]
  IMP + H2O = 5-formamido-1-(5-phospho-D-ribosyl)imidazole-4-carboxamide [RHEA:18445]
  Evidence for the pathway: by sequence model

Sub-pathway: IMP from 5-formamido-1-(5-phospho-D-ribosyl)imidazole-4-carboxamide
Step 1 of 1: Bifunctional purine biosynthesis protein PurH, gene purH (VSAL_I2842), UniProt B6ENA8, EC 2.1.2.3, 3.5.4.10
  (6R)-10-formyltetrahydrofolate + 5-amino-1-(5-phospho-beta-D-ribosyl)imidazole-4-carboxamide = 5-formamido-1-(5-phospho-D-ribosyl)imidazole-4-carboxamide + (6S)-5,6,7,8-tetrahydrofolate [RHEA:22192]
  IMP + H2O = 5-formamido-1-(5-phospho-D-ribosyl)imidazole-4-carboxamide [RHEA:18445]
  Evidence for the pathway: by sequence model

Pathway: IMP biosynthesis via de novo pathway (purine metabolism) in Aliivibrio salmonicida (strain LFI1238) (Vibrio salmonicida (strain LFI1238)).
